MET5 (SGD:S000003898)
GO-CAM causal activity model. Organism: Saccharomyces cerevisiae S288C.

Annotated activities:
- MET5 acts in sulfate assimilation [PMID 19236486]
- MET5 acts in sulfur amino acid biosynthetic process [PMID 1479340]
Other statements:
- MET5 (contributes to sulfite reductase (NADPH) activity) [PMID 6751400]
- MET5 (located in cell periphery) [PMID 26928762]
- MET5 (located in cytoplasm) [PMID 14562095]
- MET5 (located in cytoplasmic stress granule) [PMID 26777405]
- MET5 (located in fungal-type vacuole) [PMID 26928762]
- MET5 (part of sulfite reductase complex (NADPH)) [PMID 6751400]
- sulfite reductase complex (NADPH)